Organism: Homo sapiens
Assembly: Heterotetramer

Components:
- RBX1 (E3 ubiquitin-protein ligase RBX1, UniProt P62877), 1 copy
- CUL4B (Cullin-4B, UniProt Q13620), 1 copy
- DDB1 (DNA damage-binding protein 1, UniProt Q16531), 1 copy
- DDB2 (DNA damage-binding protein 2, UniProt Q92466), 1 copy

Disease: X-linked intellectual disability, Cabezas type [MONDO:0010306]: characterised by intellectual deficit, muscle wasting, short stature, a prominent lower lip, small testes, kyphosis and joint hyperextensibility. An abnormal gait, tremor, decreased fine motor coordination and impaired speech are also present.; Xeroderma pigmentosum complementation group E (XPE) [MONDO:0010213]: an extremely rare subtype of xeroderma pigmentosum, a rare photodermatosis predisposing to skin cancers.
EC: 2.3.2.27
PDB structures: 4a0l
Evidence: biological system reconstruction evidence by experimental evidence from mixed species used in manual assertion (ECO:0005543)
References: PMID 22118460

Complex: CRL4-DDB2 E3 ubiquitin ligase complex, CUL4B variant
Complex Portal accession: CPX-648
Also called: CUL4-DDB-ROC1 complex; CUL4-DDB-RBX1 complex

E3 ubiquitin ligase which catalyzes the transfer of ubiquitin from an E2 enzyme to a substrate bound to a substrate receptor DDB2. The complex recognises UV-induced cyclobutane pyrimidine dimers in chromatin and facilitates nucleotide excision repair. Ubiquitinates XPC (Q01831), histones and other chromatin-associated proteins located within approximately 100A around the DNA lesion. Ubiquitination of histones may facilitate their removal from the nucleosome and promote subsequent DNA repair. Mutations in DDB2 can cause Xeroderma pigmentosum and other solar photosensitivity related diseases. Mutations in CUL4B are related to the Cabezas type of X-linked intellectual disabilities. Inactivated by the binding of the COP9 signalosome (CPX-1870 & CPX-1871) which is overcome by substrate binding to the DDB2 subunit.

Properties: The cullin protein (CUL4A/B) acts as an assembly factor that provides a scaffold for assembly of a RING box-domain protein (RBX1), the adaptor protein (DDB1) and a substrate receptor known as a DCAFs (DDB1 and Cullin4-Associated Factor) recruited by DDB1 which in turn recognize specific substrate proteins for ubiquitination. DDB1 uses one of its three beta-propeller domains to anchor to the N-terminal region of CUL4 whilst the other two form an interwoven double-propeller U-shaped fold which provide a binding surface for DCAF proteins. Ubiquitination of the N-terminal region of DDB2 by RBX1 occurs in the presence of DNA damage.

Gene Ontology: Cul4A-RING E3 ubiquitin ligase complex (GO:0031464); nucleus (GO:0005634); ubiquitin binding (GO:0043130); cellular response to DNA damage stimulus (GO:0006974); cellular response to UV (GO:0034644); ubiquitin protein ligase activity (GO:0061630); damaged DNA binding (GO:0003684)